Data on one enzyme class from the literature (BRENDA) (part 3 of 6)
Reaction: isopentenyl diphosphate = dimethylallyl diphosphate

Inhibitors (-) (continued):
- iodoacetamide; Saccharomyces cerevisiae, Cucurbita sp., Sus scrofa, Solanum lycopersicum, Narcissus pseudonarcissus [Agranoff 1960, Holloway 1972, Banthorpe 1977, Spurgeon 1984, Jones 1985, Lutzow 1988]
- iodoacetamide (70% inhibition at 0.001 mM, complete inhibition at 0.1 mM); Aedes aegypti [Diaz 2012]
- iodoacetamide (inhibitory effect decreases in the order of isomerases I, II, III, no inhibition of isomerase IV); Gallus gallus [Sagami 1983]
- iodoacetic acid; Sus scrofa, Claviceps sp., Claviceps purpurea [Banthorpe 1977, Bruenger 1986, Muehlbacher 1988]
- Isoamyl diphosphate (competitive); Saccharomyces cerevisiae [Reardpon 1985]
- isopentenyl diphosphate; Streptococcus pneumoniae [Neti 2016, de Ruyck 2014]
- Isopentenyl diphosphates containing fluorine, epoxy, and ammonium functional groups; Claviceps purpurea [Muehlbacher 1988]
- KH2PO4; Sus scrofa [Banthorpe 1977]
- linaloyl diphosphate; Sus scrofa [Banthorpe 1977]
- linaloyl monophosphate; Sus scrofa [Banthorpe 1977]
- Methyl diphosphate (competitive); Saccharomyces cerevisiae [Reardpon 1985]
- Mg2+ (isomerase I is activated by concentrations below 1 mM of Mn2+ or Mg2+, increasing concentrations are inhibitory); Cinchona robusta [Ramos-Valdivia 1997]
- Mn2+ (inhibitory at high concentrations); Homo sapiens [Zhang 2007]
- Mn2+ (isomerase I is activated by concentrations below 1 mM of Mn2+ or Mg2+, increasing concentrations are inhibitory); Cinchona robusta [Ramos-Valdivia 1997]
- N,N-dimethyl-2-amino-1-ethyl diphosphate (transition state analogue, competitive); Thermus thermophilus [Rothman 2007]
- N,N-dimethylaminoethyl diphosphate; Escherichia coli [Wouters 2003a]
- NEM; Sus scrofa [Banthorpe 1977]
- neryl diphosphate; Sus scrofa [Banthorpe 1977]
- Neryl monophosphate; Sus scrofa [Banthorpe 1977]
- O2 (the overall reaction is sensitive to O2); Staphylococcus aureus [Kittleman 2007]
- Octyl diphosphate; Gallus gallus [Bruenger 1986]
- p-hydroxymercuribenzoate; Sus scrofa [Banthorpe 1977]
- PCMB; Saccharomyces cerevisiae [Agranoff 1960]
- Sodium acetate; Sus scrofa [Banthorpe 1977]
- Terpene diphosphate esters; Sus scrofa [Banthorpe 1977]
- Terpene monophosphate esters; Sus scrofa [Banthorpe 1977]

Ki:
- 0.00013 mM for 5-deaza-FMN; Saccharolobus shibatae [Hemmi 2004]
- 0.0014 mM for 3-oxiranyl-3-buten-1-yl diphosphate (pH 7.0, 37°C); Thermus thermophilus [Walker 2008]
- 0.0064 mM for FMN (at pH 7.0 and 37°C); Streptococcus pneumoniae [de Ruyck 2014]
- 0.0064 mM for FMN (wild type enzyme, at anaerobic conditions, at pH 7.0 and 37°C); Streptococcus pneumoniae [Neti 2016]
- 0.0074 mM for 3-(Fluoromethyl)-3-buten-1-yl diphosphate (pH 7.0, 37°C); Thermus thermophilus [Rothman 2008]
- 0.008 mM for 3-methylene-4-penten-1-yl diphosphate (pH 7.0, 37°C); Thermus thermophilus [Rothman 2008]
- 0.012 mM for (Z)-3-fluoromethyl-2-buten-1-yl diphosphate (pH 7.0, 37°C); Thermus thermophilus [Rothman 2008]
- 0.031 mM for 2,3-butadien-1-yl diphosphate (in 50 mM HEPES (pH 7.2) containing 10 mM MgCl2, 200 mM KCl, 1 mg/ml bovine serum albumin, 0.5 mM dithiothreitol, at 37°C); Escherichia coli [Sharma 2010]
- 0.036 mM for 2,3-butadien-1-yl diphosphate (in 200 mM HEPES (pH 7.0) containing 2 mM MgCl2, 0.04 mM FMN, 2 mM NADPH, at 37°C); Thermus thermophilus [Sharma 2010]
- 0.048 mM for 3-butyn-1-yl diphosphate (in 200 mM HEPES (pH 7.0) containing 2 mM MgCl2, 0.04 mM FMN, 2 mM NADPH, at 37°C); Thermus thermophilus [Sharma 2010]
- 0.0486 mM for 3,4-oxido-3-methyl-1-butyl diphosphate (pH 7.0, 37°C); Thermus thermophilus [Rothman 2008]
- 0.049 mM for 3-butyn-1-yl diphosphate (in 50 mM HEPES (pH 7.2) containing 10 mM MgCl2, 200 mM KCl, 1 mg/ml bovine serum albumin, 0.5 mM dithiothreitol, at 37°C); Escherichia coli [Sharma 2010]
- 0.054 mM for 3-cyclopropyl-3-buten-1-yl diphosphate (pH 7.0, 37°C); Thermus thermophilus [Rothman 2008]
- 0.0565 mM for 3,4-epoxy-3-methylbutyl diphosphate (pH 7.0, 85°C); Methanocaldococcus jannaschii [Hoshino 2006]
- 0.292 mM for isopentenyl diphosphate (at pH 7.0 and 37°C); Streptococcus pneumoniae [de Ruyck 2014]
- 0.292 mM for isopentenyl diphosphate (wild type enzyme, at aerobic conditions, at pH 7.0 and 37°C); Streptococcus pneumoniae [Neti 2016]
- 0.383 mM for (Z)-3-difluoromethyl-2-buten-1-yl diphosphate (pH 7.0, 37°C); Thermus thermophilus [Rothman 2008]

IC50:
- 0.0008 mM for dimethylammonium diphosphate (in 50 mM Tris-HCl (pH 7.0), at 37°C); Sus scrofa [Sen 2012]
- 0.00114 mM for 3-oxiranyl-3-buten-1-yl diphosphate (pH 7.0, 37°C); Thermus thermophilus [Walker 2008]
- 0.003 mM for 2-[ethyl(methyl)amino]ethyl trihydrogen diphosphate (in 25 mM Tris-HCl, pH 7.0, at 37°C); Choristoneura fumiferana [Sen 2012]
- 0.0055 mM for 2-[ethyl(methyl)amino]ethyl trihydrogen diphosphate (in 50 mM Tris-HCl (pH 7.0), at 37°C); Sus scrofa [Sen 2012]
- 0.007 mM for 2-[ethyl(propyl)amino]ethyl trihydrogen diphosphate (in 25 mM Tris-HCl, pH 7.0, at 37°C); Choristoneura fumiferana [Sen 2012]
- 0.066 mM for homoisopentenyl diphosphate (in 25 mM Tris-HCl, pH 7.0, at 37°C); Choristoneura fumiferana [Sen 2012]
- 0.092 mM for dimethylallyl diphosphate (in 25 mM Tris-HCl, pH 7.0, at 37°C); Choristoneura fumiferana [Sen 2012]
- 0.1 mM for 3-cyclopropyl-3-buten-1-yl diphosphate (25°C, pH 8.6); Thermus thermophilus [Walker 2008]
- 0.131 mM for homodimethylallyl diphosphate (in 25 mM Tris-HCl, pH 7.0, at 37°C); Choristoneura fumiferana [Sen 2012]
- 0.156 mM for (2Z)-3-methylhex-2-en-1-yl trihydrogen diphosphate (in 25 mM Tris-HCl, pH 7.0, at 37°C); Choristoneura fumiferana [Sen 2012]
- 0.158 mM for (2Z)-3-methylhept-2-en-1-yl trihydrogen diphosphate (in 25 mM Tris-HCl, pH 7.0, at 37°C); Choristoneura fumiferana [Sen 2012]
- 0.234 mM for (2Z)-3-methyloct-2-en-1-yl trihydrogen diphosphate (in 25 mM Tris-HCl, pH 7.0, at 37°C); Choristoneura fumiferana [Sen 2012]
- 0.278 mM for (E/Z)-3-cyclopropyl-2-buten-1-yl diphosphate (25°C, pH 8.6); Thermus thermophilus [Walker 2008]

KM:
- substrate binds to the inactive oxidized and active reduced form of enzyme with similar affinities; Thermus thermophilus [Rothman 2007]
- 0.0008 mM for isopentenyl diphosphate (mutant enzyme W161F); Escherichia coli [Durbecq 2001]
- 0.001 mM for isopentenyl diphosphate (isomerase II); Cinchona robusta [Ramos-Valdivia 1997]
- 0.0013 mM for isopentenyl diphosphate (isomerase II and III); Gallus gallus [Sagami 1983]
- 0.0015 mM for isopentenyl diphosphate (pH 6.0, 60°C, mutant enzyme Q160L); Saccharolobus shibatae [Nagai 2011]
- 0.00152 mM for isopentenyl diphosphate (mutant enzyme Q160L, in 50 mM MOPS-NaOH, pH 6.0, at 60°C); Saccharolobus shibatae [Nagai 2011]
- 0.0017 mM for isopentenyl diphosphate (isomerase I); Gallus gallus [Sagami 1983]
- 0.0025 mM for isopentenyl diphosphate (isomerase IV); Gallus gallus [Sagami 1983]
- 0.0027 mM for isopentenyl diphosphate; Sus scrofa [Banthorpe 1977]
- 0.003 mM for isopentenyl diphosphate (mutant enzyme R83K); Escherichia coli [Durbecq 2001]
- 0.0032 mM for isopentenyl diphosphate (pH 6.0, 60°C, mutant enzyme Q160N); Saccharolobus shibatae [Nagai 2011]
- 0.00323 mM for isopentenyl diphosphate (mutant enzyme Q160N, in 50 mM MOPS-NaOH, pH 6.0, at 60°C); Saccharolobus shibatae [Nagai 2011]
- 0.0033 mM for isopentenyl diphosphate (wild type enzyme, in 25 mM Tris-HCl, pH 7.0, at 37°C); Choristoneura fumiferana [Sen 2012]
- 0.0035 mM for isopentenyl diphosphate (wild-type enzyme); Escherichia coli [Durbecq 2001]
- 0.004 mM for isopentenyl diphosphate; Sus scrofa [Holloway 1972]
- 0.0048 mM for isopentenyl diphosphate (aerobic, presence of NADPH, pH 7.0, 37°C); Staphylococcus aureus [Kittleman 2007]
- 0.0051 mM for isopentenyl diphosphate (isomerase I); Cinchona robusta [Ramos-Valdivia 1997]
- 0.0054 mM for isopentenyl diphosphate; Claviceps sp. [Bruenger 1986]
- 0.0056 mM for isopentenyl diphosphate (pH 7.0, 37°C); Thermus thermophilus [Rothman 2007]
- 0.0057 mM for isopentenyl diphosphate; Solanum lycopersicum [Spurgeon 1984, Jones 1985]
- 0.00595 mM for isopentenyl diphosphate (wild type enzyme, at anaerobic conditions, at pH 7.0 and 37°C); Streptococcus pneumoniae [Neti 2016]
- 0.006 mM for isopentenyl diphosphate; Capsicum annuum [Dogbo 1987]
- 0.006 mM for isopentenyl diphosphate (mutant enzyme E169Q, in 25 mM Tris-HCl, pH 7.0, at 37°C); Choristoneura fumiferana [Sen 2012]
- 0.006 mM for isopentenyl diphosphate (mutant enzyme Y105F, in 25 mM Tris-HCl, pH 7.0, at 37°C); Choristoneura fumiferana [Sen 2012]
- 0.0071 mM for isopentenyl diphosphate (pH 6.0, 60°C, mutant enzyme Q160H); Saccharolobus shibatae [Nagai 2011]
- 0.00713 mM for isopentenyl diphosphate (mutant enzyme Q160H, in 50 mM MOPS-NaOH, pH 6.0, at 60°C); Saccharolobus shibatae [Nagai 2011]
- 0.00714 mM for isopentenyl diphosphate (pH 6.0, 60°C, mutant enzyme E13R/R235E); Saccharolobus shibatae [Nakatani 2012]
- 0.00739 mM for isopentenyl diphosphate (wild type enzyme, in 50 mM MOPS-NaOH, pH 6.0, at 60°C); Saccharolobus shibatae [Nagai 2011]
- 0.0074 mM for isopentenyl diphosphate (pH 6.0, 60°C, wild-type enzyme); Saccharolobus shibatae [Nagai 2011]
- 0.0076 mM for isopentenyl diphosphate; Narcissus pseudonarcissus [Lutzow 1988]
- 0.00826 mM for isopentenyl diphosphate (mutant enzyme Q160E, in 50 mM MOPS-NaOH, pH 6.0, at 60°C); Saccharolobus shibatae [Nagai 2011]
- 0.0083 mM for isopentenyl diphosphate (pH 6.0, 60°C, mutant enzyme Q160E); Saccharolobus shibatae [Nagai 2011]
- 0.0095 mM for isopentenyl diphosphate (wild-type, pH 7.4, 37°C); Escherichia coli [de Ruyck 2006]
- 0.0115 mM for isopentenyl diphosphate (mutant enzyme E87Q); Escherichia coli [Durbecq 2001]
- 0.0116 mM for isopentenyl diphosphate (mutant enzyme W216F, in 25 mM Tris-HCl, pH 7.0, at 37°C); Choristoneura fumiferana [Sen 2012]
- 0.012 mM for isopentenyl diphosphate (aerobic, presence of dithionite, pH 7.0, 37°C); Staphylococcus aureus [Kittleman 2007]
- 0.0128 mM for isopentenyl diphosphate (mutant enzyme Y159F, in 25 mM Tris-HCl, pH 7.0, at 37°C); Choristoneura fumiferana [Sen 2012]
- 0.014 mM for isopentenyl diphosphate (mutant enzyme K55A); Escherichia coli [Durbecq 2001]
- 0.0142 mM for isopentenyl diphosphate (mutant Y104F, pH 7.4, 37°C); Escherichia coli [de Ruyck 2006]
- 0.015 mM for isopentenyl diphosphate (mutant enzyme K55R); Escherichia coli [Durbecq 2001]
- 0.0168 mM for isopentenyl diphosphate (anaerobic, presence of NADPH, pH 7.0, 37°C); Staphylococcus aureus [Kittleman 2007]
- 0.017 mM for dimethylallyl diphosphate (isomerase I); Cinchona robusta [Ramos-Valdivia 1997]
- 0.0185 mM for isopentenyl diphosphate (mutant enzyme R51K); Escherichia coli [Durbecq 2001]
- 0.02 mM for isopentenyl diphosphate; Bombyx mori [Koyama 1985]
- 0.021 mM for isopentenyl diphosphate (mutant enzyme E116Q); Escherichia coli [Durbecq 2001]
- 0.0225 mM for isopentenyl diphosphate (mutant Y104A, pH 7.4, 37°C); Escherichia coli [de Ruyck 2006]
- 0.0228 mM for isopentenyl diphosphate (pH 8.0); Homo sapiens [Clizbe 2007]
- 0.033 mM for isopentenyl diphosphate; Homo sapiens [Hahn 1996]
- 0.035 mM for isopentenyl diphosphate; Saccharomyces cerevisiae [Reardpon 1985]
- 0.036 mM for isopentenyl diphosphate; Saccharomyces cerevisiae [Agranoff 1960]
- 0.0376 mM for isopentenyl diphosphate (mutant enzyme L141H/Y195F/W256C, at pH 7.5 and 30°C); Saccharomyces cerevisiae [Chen 2018]
- 0.04 mM for isopentenyl diphosphate (at pH 7.0 and 37°C); Streptococcus pneumoniae [de Ruyck 2014]
- 0.0408 mM for isopentenyl diphosphate (wild type enzyme, at aerobic conditions, at pH 7.0 and 37°C); Streptococcus pneumoniae [Neti 2016]
- 0.0415 mM for isopentenyl diphosphate (wild type enzyme, at pH 7.5 and 30°C); Saccharomyces cerevisiae [Chen 2018]
- 0.043 mM for isopentenyl diphosphate; Saccharomyces cerevisiae [Street 1990b]
- 0.046 mM for isopentenyl diphosphate (pH 8.0, 50°C); Thermococcus kodakarensis [Siddiqui 2005]
- 0.0463 mM for isopentenyl diphosphate (pH 6.0, 60°C, wild-type enzyme); Saccharolobus shibatae [Nakatani 2012]
- 0.047 mM for isopentenyl diphosphate (pH 8.0, 55°C); Thermococcus kodakarensis [Siddiqui 2005]
- 0.063 mM for isopentenyl diphosphate (pH 6.0, 60°C); Saccharolobus shibatae [Yamashita 2004]
- 0.063 mM for isopentenyl diphosphate (pH 8.0, 60°C); Thermococcus kodakarensis [Siddiqui 2005]
- 0.064 mM for isopentenyl diphosphate; Methanothermobacter thermautotrophicus [Barkley 2004a]
- 0.065 mM for isopentenyl diphosphate (pH 8.0, 70°C); Thermococcus kodakarensis [Siddiqui 2005]
- 0.071 mM for isopentenyl diphosphate (pH 8.0, 65°C); Thermococcus kodakarensis [Siddiqui 2005]
- 0.077 mM for isopentenyl diphosphate (pH 8.0, 75°C); Thermococcus kodakarensis [Siddiqui 2005]
- 0.084 mM for isopentenyl diphosphate (pH 8.0, 80°C); Thermococcus kodakarensis [Siddiqui 2005]
- 0.0841 mM for isopentenyl diphosphate (pH 6.0); Saccharolobus shibatae [Hemmi 2004]
- 0.0874 mM for NADH (dehydrogenase reaction without isopentenyl diphosphate); Saccharolobus shibatae [Yamashita 2004]
- 0.0904 mM for NADH (isomerase reaction); Saccharolobus shibatae [Yamashita 2004]
- 0.093 mM for isopentenyl diphosphate (pH 8.0, 90°C); Thermococcus kodakarensis [Siddiqui 2005]
- 0.187 mM for isopentenyl diphosphate (pH 8.0, 82.5°C); Thermococcus kodakarensis [Siddiqui 2005]
- 0.199 mM for isopentenyl diphosphate (pH 8.0, 87.5°C); Thermococcus kodakarensis [Siddiqui 2005]
- 0.211 mM for isopentenyl diphosphate (pH 8.0, 85°C); Thermococcus kodakarensis [Siddiqui 2005]
- 0.2768 mM for isopentenyl diphosphate (in 0.4 M Tris, 1 mM dithiothreitol, 10 mM MgCl2, pH 8.0, at 50°C); Aedes aegypti [Diaz 2012]
- 0.572 mM for isopentenyl diphosphate (mutant enzyme N37A, at aerobic conditions, at pH 7.0 and 37°C); Streptococcus pneumoniae [Neti 2016]
- 15.3 mM for isopentenyl diphosphate (pH 7.0, 85°C); Methanocaldococcus jannaschii [Hoshino 2006]

kcat:
- 0.000197 s-1 for isopentenyl diphosphate (pH 6.0, 60°C, mutant enzyme Q160N); Saccharolobus shibatae [Nagai 2011]
- 0.00022 s-1 for isopentenyl diphosphate (pH 6.0, 60°C, mutant enzyme Q160L); Saccharolobus shibatae [Nagai 2011]
- 0.001 s-1 for isopentenyl diphosphate (pH 6.0, 60°C, mutant enzyme Q160H); Saccharolobus shibatae [Nagai 2011]
- 0.003 s-1 for isopentenyl diphosphate (pH 6.0, 60°C, mutant enzyme Q160E); Saccharolobus shibatae [Nagai 2011]
- 0.03 s-1 for isopentenyl diphosphate (pH 6.0, 60°C, wild-type enzyme); Saccharolobus shibatae [Nagai 2011]
- 0.065 s-1 for isopentenyl diphosphate (aerobic, presence of NADPH, pH 7.0, 37°C); Staphylococcus aureus [Kittleman 2007]
- 0.141 s-1 for isopentenyl diphosphate (at pH 7.0 and 37°C); Streptococcus pneumoniae [de Ruyck 2014]
- 0.2 s-1 for isopentenyl diphosphate (pH 6.0, 60°C); Saccharolobus shibatae [Yamashita 2004]
- 0.57 s-1 for isopentenyl diphosphate (aerobic, presence of dithionite, pH 7.0, 37°C); Staphylococcus aureus [Kittleman 2007]
- 0.69 s-1 for isopentenyl diphosphate (anaerobic, presence of NADPH, pH 7.0, 37°C); Staphylococcus aureus [Kittleman 2007]
- 0.875 s-1 for isopentenyl diphosphate (wild type enzyme, at anaerobic conditions, at pH 7.0 and 37°C); Streptococcus pneumoniae [Neti 2016]
- 0.983 s-1 for isopentenyl diphosphate (wild type enzyme, at aerobic conditions, at pH 7.0 and 37°C); Streptococcus pneumoniae [Neti 2016]
- 1.31 s-1 for isopentenyl diphosphate (mutant enzyme N37A, at aerobic conditions, at pH 7.0 and 37°C); Streptococcus pneumoniae [Neti 2016]
- 1.6 s-1 for isopentenyl diphosphate; Methanothermobacter thermautotrophicus [Barkley 2004a]
- 10.57 s-1 for isopentenyl diphosphate (mutant enzyme L141H/Y195F/W256C, at pH 7.5 and 30°C); Saccharomyces cerevisiae [Chen 2018]
- 1210 s-1 for isopentenyl diphosphate (mutant enzyme Q160H, in 50 mM MOPS-NaOH, pH 6.0, at 60°C); Saccharolobus shibatae [Nagai 2011]
- 17.9 s-1 for isopentenyl diphosphate (pH 7.0, 37°C); Thermus thermophilus [Rothman 2007]
- 191 s-1 for isopentenyl diphosphate (pH 7.0, 85°C); Methanocaldococcus jannaschii [Hoshino 2006]
- 197 s-1 for isopentenyl diphosphate (mutant enzyme Q160N, in 50 mM MOPS-NaOH, pH 6.0, at 60°C); Saccharolobus shibatae [Nagai 2011]
- 221 s-1 for isopentenyl diphosphate (mutant enzyme Q160L, in 50 mM MOPS-NaOH, pH 6.0, at 60°C); Saccharolobus shibatae [Nagai 2011]
- 29900 s-1 for isopentenyl diphosphate (wild type enzyme, in 50 mM MOPS-NaOH, pH 6.0, at 60°C); Saccharolobus shibatae [Nagai 2011]
- 3280 s-1 for isopentenyl diphosphate (mutant enzyme Q160E, in 50 mM MOPS-NaOH, pH 6.0, at 60°C); Saccharolobus shibatae [Nagai 2011]
- 8.27 s-1 for isopentenyl diphosphate (wild type enzyme, at pH 7.5 and 30°C); Saccharomyces cerevisiae [Chen 2018]

kcat/KM:
- 0.031 mM-1 s-1 for isopentenyl diphosphate (mutant enzyme Q160K, in 50 mM MOPS-NaOH, pH 6.0, at 60°C); Saccharolobus shibatae [Nagai 2011]
- 0.061 mM-1 s-1 for isopentenyl diphosphate (mutant enzyme Q160N, in 50 mM MOPS-NaOH, pH 6.0, at 60°C); Saccharolobus shibatae [Nagai 2011]
- 0.145 mM-1 s-1 for isopentenyl diphosphate (mutant enzyme Q160L, in 50 mM MOPS-NaOH, pH 6.0, at 60°C); Saccharolobus shibatae [Nagai 2011]
- 0.17 mM-1 s-1 for isopentenyl diphosphate (mutant enzyme Q160H, in 50 mM MOPS-NaOH, pH 6.0, at 60°C); Saccharolobus shibatae [Nagai 2011]
- 0.397 mM-1 s-1 for isopentenyl diphosphate (mutant enzyme Q160E, in 50 mM MOPS-NaOH, pH 6.0, at 60°C); Saccharolobus shibatae [Nagai 2011]
- 200 mM-1 s-1 for isopentenyl diphosphate (wild type enzyme, at pH 7.5 and 30°C); Saccharomyces cerevisiae [Chen 2018]
- 280 mM-1 s-1 for isopentenyl diphosphate (mutant enzyme L141H/Y195F/W256C, at pH 7.5 and 30°C); Saccharomyces cerevisiae [Chen 2018]
- 4.05 mM-1 s-1 for isopentenyl diphosphate (wild type enzyme, in 50 mM MOPS-NaOH, pH 6.0, at 60°C); Saccharolobus shibatae [Nagai 2011]

Specific activity:
- mutant D216A, relative IPP isomerase activity 35%, wild-type enzyme 100%; Saccharolobus shibatae [Unno 2009]
- mutant E161A, relative IPP isomerase activity 0.5%, wild-type enzyme 100%; Saccharolobus shibatae [Unno 2009]
- mutant E194A, relative IPP isomerase activity 15%, wild-type enzyme 100%; Saccharolobus shibatae [Unno 2009]
- mutant E229A, relative IPP isomerase activity 6.5%, wild-type enzyme 100%; Saccharolobus shibatae [Unno 2009]
- mutant H11A, relative IPP isomerase activity 4%, wild-type enzyme 100%; Saccharolobus shibatae [Unno 2009]
- mutant H155A, relative IPP isomerase activity 3%, wild-type enzyme 100%; Saccharolobus shibatae [Unno 2009]
- mutant K193A, relative IPP isomerase activity 1%, wild-type enzyme 100%; Saccharolobus shibatae [Unno 2009]
- mutant K8A, relative IPP isomerase activity 0.1%, wild-type enzyme 100%; Saccharolobus shibatae [Unno 2009]
- mutant N125A, relative IPP isomerase activity 5%, wild-type enzyme 100%; Saccharolobus shibatae [Unno 2009]
- mutant N157A, relative IPP isomerase activity 0.5%, wild-type enzyme 100%; Saccharolobus shibatae [Unno 2009]
- mutant Q160A, relative IPP isomerase activity 0.1%, wild-type enzyme 100%; Saccharolobus shibatae [Unno 2009]
- mutant R232A, relative IPP isomerase activity 2%, wild-type enzyme 100%; Saccharolobus shibatae [Unno 2009]
- mutant R7A, relative IPP isomerase activity 0.1%, wild-type enzyme 100%; Saccharolobus shibatae [Unno 2009]
- mutant S96A, relative IPP isomerase activity 3%, wild-type enzyme 100%; Saccharolobus shibatae [Unno 2009]
- mutant T68A, relative IPP isomerase activity 6%, wild-type enzyme 100%; Saccharolobus shibatae [Unno 2009]
- 0.001 µmol/min/mg (pyruvate, C13-labeled at positions 2 and 3, aerobic, pH 8, 37°C); Bacillus subtilis [Laupitz 2004]
- 0.046 µmol/min/mg; Cinchona robusta [Ramos-Valdivia 1997]
- 0.08 µmol/min/mg (dimethylallyl diphosphate, C13-labeled at positions 3, 4 and 5, aerobic, pH 8, 37°C); Bacillus subtilis [Laupitz 2004]
- 0.109 µmol/min/mg; Saccharomyces cerevisiae [Agranoff 1960]
- 0.19 µmol/min/mg (dimethylallyl diphosphate, anaerobic, pH 8, 37°C); Bacillus subtilis [Laupitz 2004]
- 0.23 µmol/min/mg (dimethylallyl diphosphate, aerobic, pH 8, 37°C); Bacillus subtilis [Laupitz 2004]
- 0.62 µmol/min/mg (isopentenyl diphosphate, anaerobic, pH 8, 37°C); Bacillus subtilis [Laupitz 2004]
- 0.63 µmol/min/mg (isopentenyl diphosphate, aerobic, pH 8, 37°C); Bacillus subtilis [Laupitz 2004]
- 1.2 µmol/min/mg (pH 8.0); Homo sapiens [Clizbe 2007]
- 200 µmol/min/mg; Claviceps purpurea [Satterwhite 1985]
- 3.6 µmol/min/mg; Claviceps purpurea [Muehlbacher 1988]
- 3000 µmol/min/mg; Claviceps sp. [Bruenger 1986]
- 5.92 µmol/min/mg; Sus scrofa [Banthorpe 1977]
- 52 µmol/min/mg (isoenzyme type II, isopentenyl diphosphate, pH 7.0, 37 °C); Synechocystis sp. [Barkley 2004b]
- 73 µmol/min/mg; Gallus gallus [Satterwhite 1985]

Function:
- metabolism (IPP isomerase activity is a rate-limiting step in terpenoid synthesis); Homo sapiens, Escherichia coli [Berthelot 2012]
- metabolism (the enzyme plays a critical role in terpenoid metabolic pathways); Salvia miltiorrhiza [Zhang 2015]
- metabolism (the plastidial enzyme plays an important function in carotenoid biosynthesis); Solanum lycopersicum [Pankratov 2016]
- physiological function (involved in terpenoid metabolism); Vitis vinifera x Vitis vinifera, Vitis vinifera x Vitis riparia [Battilana 2009]
- physiological function (isopentenyl diphosphate and dimethylallyl diphosphate are essential precursors for terpenoid biosynthesis); Solanum lycopersicum [Sun 2010]

Enzyme: EC 5.3.3.2: isopentenyl-diphosphate DELTA-isomerase.

References:
[Agranoff 1960] Agranoff, B.W.; Eggerer, H.; Henning, U.; Lynen, F. Biosynthesis of terpenes. VII. Isopentenyl pyrophosphate isomerase (1960), J. Biol. Chem., 235, 326-332.
[Holloway 1972] Holloway, P.W. Isopentenylpyrophosphate isomerase (1972), The Enzymes, 3rd Ed. (Boyer, P. D. , ed. ), 6, 565-572.
[Banthorpe 1977] Banthorpe, D.V.; Doonan, S.; Gutowski, J.A. Isopentenyl pyrophosphate isomerase from pig liver (1977), Arch. Biochem. Biophys., 184, 381-390.
[Sagami 1983] Sagami, H.; Ogura, K. Multiple forms of isopentenyl pyrophosphate isomerase of avian liver (1983), J. Biochem., 94, 975-979.
[Spurgeon 1984] Spurgeon, S.L.; Sathymoorthy, N.; Porter, J.W. Isopentenyl pyrophosphate isomerase and prenyltransferase from tomato fruit plastids (1984), Arch. Biochem. Biophys., 230, 446-454.
[Reardpon 1985] Reardpon, J.E.; Abeles, R.H. Time-dependent inhibition of isopentenyl pyrophosphate isomerase by 2-(dimethylamino)ethyl pyrophosphate (1985), J. Am. Chem. Soc., 107, 4078-4079.
[Satterwhite 1985] Satterwhite, D.M. Isopentenyldiphosphate DELTA-isomerase (1985), Methods Enzymol., 110, 92-99.
[Jones 1985] Jones, B.L.; Porter, J.W. Enzymatic synthesis of phytoene (1985), Methods Enzymol., 110, 209-220.
[Koyama 1985] Koyama, T.; Matsubara, M.; Ogura, K. Isoprenoid enzyme systems of silkworm. I. Partial purification of isopentenyl pyrophosphate isomerase, farnesyl pyrophosphate synthetase, and geranylgeranyl pyrophosphate synthetase (1985), J. Biochem., 98, 449-456.
[Bruenger 1986] Bruenger, E.; Chayet, L.; Rilling, H.C. Isopentenyl pyrophosphate isomerase:dimetylallyl pyrophosphate isomerase: isolation from Claviceps sp. SD 58 and Comparison to the mammalian enzyme (1986), Arch. Biochem. Biophys., 248, 620-625.
[Dogbo 1987] Dogbo, O.; Camara, B. Purification of isopentenyl pyrophosphate isomerase and geranylgeranyl pyrophosphate synthase from Capsicum chromoplasts by affinity chromatography (1987), Biochim. Biophys. Acta, 920, 140-148.
[Lutzow 1988] Lutzow, M.; Beyer, P. The isopentenyl-diphosphate DELTA-isomerase and its relation to the phytoene synthase complex in daffodil chromoplasts (1988), Biochim. Biophys. Acta, 959, 118-126.
[Muehlbacher 1988] Muehlbacher, M.; Poulter, C.D. Isopentenyl-diphosphate isomerase: inactivation of the enzyme with active-site-directed irreversible inhibitors and transition-state analogues (1988), Biochemistry, 27, 7315-7328.
[Hahn 1996] Hahn, F.M.; Xuan, J.W.; Chambers, A.F.; Poulter, C.D. Human isopentenyl diphosphate:dimethylallyl diphosphate isomerase: overproduction, purification, and characterization (1996), Arch. Biochem. Biophys., 332, 30-34.
[Ramos-Valdivia 1997] Ramos-Valdivia, A.C.; van der Heijden, R.; Verpoorte, R.; Camara, B. Purification and characterization of two isoforms of isopentenyl-diphosphate isomerase from elicitor-treated Cinchona robusta cells (1997), Eur. J. Biochem., 249, 161-170.
[Street 1990b] Street,I.P.; Poulter, C.D. Isopentenyldiphosphate:dimethylallyldiphosphate isomerase: construction of a high-level heterologous expression system for the gene from Saccharomyces cerevisiae and identification of an active-site nucleophile (1990), Biochemistry, 29, 7531-7538.
[Durbecq 2001] Durbecq, V.; Sainz, G.; Oudjama, Y.; Clantin, B.; Bompard-Gilles, C.; Tricot, C.; Caillet, J.; Stalon, V.; Droogmans, L.; Villeret, V. Crystal structure of isopentenyl diphosphate:dimethylallyl diphosphate isomerase (2001), EMBO J., 20, 1530-1537.
[Yamashita 2004] Yamashita, S.; Hemmi, H.; Ikeda, Y.; Nakayama, T.; Nishino, T. Type 2 isopentenyl diphosphate isomerase from a thermoacidophilic archaeon Sulfolobus shibatae (2004), Eur. J. Biochem., 271, 1087-1093.
[Wouters 2003a] Wouters, J.; Oudjama, Y.; Ghosh, S.; Stalon, V.; Droogmans, L.; Oldfield, E. Structure and mechanism of action of isopentenylpyrophosphate-dimethylallylpyrophosphate isomerase (2003), J. Am. Chem. Soc., 125, 3198-3199.
[Barkley 2004a] Barkley, S.J.; Cornish, R.M.; Poulter, C.D. Identification of an archaeal type II isopentenyl diphosphate isomerase in Methanothermobacter thermautotrophicus (2004), J. Bacteriol., 186, 1811-1817.
[Hemmi 2004] Hemmi, H.; Ikeda, Y.; Yamashita, S.; Nakayama, T.; Nishino, T. Catalytic mechanism of type 2 isopentenyl diphosphate:dimethylallyl diphosphate isomerase: verification of a redox role of the flavin cofactor in a reaction with no net redox change (2004), Biochem. Biophys. Res. Commun., 322, 905-910.
[Siddiqui 2005] Siddiqui, M.A.; Yamanaka, A.; Hirooka, K.; Bamaba, T.; Kobayashi, A.; Imanaka, T.; Fukusaki, E.i.; Fujiwara, S. Enzymatic and structural characterization of type II isopentenyl diphosphate isomerase from hyperthermophilic archaeon Thermococcus kodakaraensis (2005), Biochem. Biophys. Res. Commun., 331, 1127-1136.
[Laupitz 2004] Laupitz, R.; Hecht, S.; Amslinger, S.; Zepeck, F.; Kaiser, J.; Richter, G.; Schramek, N.; Steinbacher, S.; Huber, R.; Arigoni, D.; Bacher, A.; Eisenreich, W.; Rohdich, F. Biochemical characterization of Bacillus subtilis type II isopentenyl diphosphate isomerase, and phylogenetic distribution of isoprenoid biosynthesis pathways (2004), Eur. J. Biochem., 271, 2658-2669.
[Barkley 2004b] Barkley, S.J.; Desai, S.B.; Poulter, C.D. Type II isopentenyl diphosphate isomerase from Synechocystis sp. strain PCC 6803 (2004), J. Bacteriol., 186, 8156-8158.
[Rothman 2007] Rothman, S.C.; Helm, T.R.; Poulter, C.D. Kinetic and spectroscopic characterization of type II isopentenyl diphosphate isomerase from Thermus thermophilus: evidence for formation of substrate-induced flavin species (2007), Biochemistry, 46, 5437-5445.
[Kittleman 2007] Kittleman, W.; Thibodeaux, C.J.; Liu, Y.N.; Zhang, H.; Liu, H.W. Characterization and mechanistic studies of type II isopentenyl diphosphate:dimethylallyl diphosphate isomerase from Staphylococcus aureus (2007), Biochemistry, 46, 8401-8413.
[Hoshino 2006] Hoshino, T.; Tamegai, H.; Kakinuma, K.; Eguchi, T. Inhibition of type 2 isopentenyl diphosphate isomerase from Methanocaldococcus jannaschii by a mechanism-based inhibitor of type 1 isopentenyl diphosphate isomerase (2006), Bioorg. Med. Chem., 14, 6555-6559.
[de Ruyck 2006] de Ruyck, J.; Durisotti, V.; Oudjama, Y.; Wouters, J. Structural role for Tyr-104 in Escherichia coli isopentenyl-diphosphate isomerase: site-directed mutagenesis, enzymology, and protein crystallography (2006), J. Biol. Chem., 281, 17864-17869.
[Clizbe 2007] Clizbe, D.B.; Owens, M.L.; Masuda, K.R.; Shackelford, J.E.; Krisans, S.K. IDI2, a second isopentenyl diphosphate isomerase in mammals (2007), J. Biol. Chem., 282, 6668-6676.
[Zhang 2007] Zhang, C.; Liu, L.; Xu, H.; Wei, Z.; Wang, Y.; Lin, Y.; Gong, W. Crystal structures of human IPP isomerase: new insights into the catalytic mechanism (2007), J. Mol. Biol., 366, 1437-1446.
[Rothman 2008] Rothman, S.C.; Johnston, J.B.; Lee, S.; Walker, J.R.; Poulter, C.D. Type II isopentenyl diphosphate isomerase: irreversible inactivation by covalent modification of flavin (2008), J. Am. Chem. Soc., 130, 4906-4913.
[Walker 2008] Walker, J.R.; Rothman, S.C.; Poulter, C.D. Synthesis and evaluation of substrate analogues as mechanism-based inhibitors of type II isopentenyl diphosphate isomerase (2008), J. Org. Chem., 73, 726-729.
[Unno 2009] Unno, H.; Yamashita, S.; Ikeda, Y.; Sekiguchi, S.Y.; Yoshida, N.; Yoshimura, T.; Kusunoki, M.; Nakayama, T.; Nishino, T.; Hemmi, H. New role of flavin as a general acid-base catalyst with no redox function in type 2 isopentenyl-diphosphate isomerase (2009), J. Biol. Chem., 284, 9160-9167.
[Sun 2010] Sun, J.; Zhang, Y.; Liu, H.; Zou, Z.; Zhang, C.; Zhang, X.; Li, H.; Ye, Z. A novel cytoplasmic isopentenyl diphosphate isomerase gene from tomato (Solanum lycopersicum): Cloning, expression, and color complementation (2010), Plant Mol. Biol. Rep., 28, 473-480.
[Battilana 2009] Battilana, J.; Costantini, L.; Emanuelli, F.; Sevini, F.; Segala, C.; Moser, S.; Velasco, R.; Versini, G.; Stella Grando, M. The 1-deoxy-D: -xylulose 5-phosphate synthase gene co-localizes with a major QTL affecting monoterpene content in grapevine (2009), Theor. Appl. Genet., 118, 653-669.
[Sharma 2010] Sharma, N.K.; Pan, J.J.; Poulter, C.D. Type II isopentenyl diphosphate isomerase: probing the mechanism with alkyne/allene diphosphate substrate analogues (2010), Biochemistry, 49, 6228-6233.
[Nakatani 2012] Nakatani, H.; Goda, S.; Unno, H.; Nagai, T.; Yoshimura, T.; Hemmi, H. Substrate-induced change in the quaternary structure of type 2 isopentenyl diphosphate isomerase from Sulfolobus shibatae (2012), J. Bacteriol., 194, 3216-3224.
[Berthelot 2012] Berthelot, K.; Estevez, Y.; Deffieux, A.; Peruch, F. Isopentenyl diphosphate isomerase: A checkpoint to isoprenoid biosynthesis (2012), Biochimie, 94, 1621-1634.
[Sen 2012] Sen, S.E.; Tomasello, A.; Grasso, M.; Denton, R.; Macor, J.; Beliveau, C.; Cusson, M.; Crowell, D.N. Cloning, expression and characterization of lepidopteran isopentenyl diphosphate isomerase (2012), Insect Biochem. Mol. Biol., 42, 739-750.
[Diaz 2012] Diaz, M.E.; Mayoral, J.G.; Priestap, H.; Nouzova, M.; Rivera-Perez, C.; Noriega, F.G. Characterization of an isopentenyl diphosphate isomerase involved in the juvenile hormone pathway in Aedes aegypti (2012), Insect Biochem. Mol. Biol., 42, 751-757.
[Nagai 2011] Nagai, T.; Unno, H.; Janczak, M.W.; Yoshimura, T.; Poulter, C.D.; Hemmi, H. Covalent modification of reduced flavin mononucleotide in type-2 isopentenyl diphosphate isomerase by active-site-directed inhibitors (2011), Proc. Natl. Acad. Sci. USA, 108, 20461-20466.
[Neti 2016] Neti, S.S.; Eckert, D.M.; Poulter, C.D. Construction of functional monomeric type 2 isopentenyl diphosphate dimethylallyl diphosphate isomerase (2016), Biochemistry, 55, 4229-4238 .
[de Ruyck 2014] de Ruyck, J.; Janczak, M.W.; Neti, S.S.; Rothman, S.C.; Schubert, H.L.; Cornish, R.M.; Matagne, A.; Wouters, J.; Poulter, C.D. Determination of kinetics and the crystal structure of a novel type 2 isopentenyl diphosphate dimethylallyl diphosphate isomerase from Streptococcus pneumoniae (2014), ChemBioChem, 15, 1452-1458 .
[Chen 2018] Chen, H.; Li, M.; Liu, C.; Zhang, H.; Xian, M.; Liu, H. Enhancement of the catalytic activity of isopentenyl diphosphate isomerase (IDI) from Saccharomyces cerevisiae through random and site-directed mutagenesis (2018), Microb. Cell Fact., 17, 65 .
[Zhang 2015] Zhang, X.; Guan, H.; Dai, Z.; Guo, J.; Shen, Y.; Cui, G.; Gao, W.; Huang, L. Functional analysis of the isopentenyl diphosphate isomerase of Salvia miltiorrhiza via color complementation and RNA interference (2015), Molecules, 20, 20206-20218 .
[Pankratov 2016] Pankratov, I.; McQuinn, R.; Schwartz, J.; Bar, E.; Fei, Z.; Lewinsohn, E.; Zamir, D.; Giovannoni, J.J.; Hirschberg, J. Fruit carotenoid-deficient mutants in tomato reveal a function of the plastidial isopentenyl diphosphate isomerase (IDI1) in carotenoid biosynthesis (2016), Plant J., 88, 82-94 .